MNXR189117: 5,10-methylenetetrahydrofolate:dCMP C-methyltransferase

Reaction: (6R)-5,10-methylene-5,6,7,8-tetrahydrofolate (MNXM1102150) + dCMP (MNXM266) = 5-methyldeoxycytidine 5'-phosphate (MNXM2315) + 7,8-dihydrofolate (MNXM281)
Mass and charge balanced.
Compounds:
- (6R)-5,10-methylene-5,6,7,8-tetrahydrofolate (MNXM1102150; chebi:15636), C20H21N7O6, charge -2, SMILES NC1=NC2=C(C(=O)N1)N1CN(C3=CC=C(C(=O)N[C@@H](CCC(=O)[O-])C(=O)[O-])C=C3)C[C@H]1CN2
- dCMP (MNXM266; chebi:57566), C9H12N3O7P, charge -2, SMILES NC1=NC(=O)N([C@H]2C[C@H](O)[C@@H](COP(=O)([O-])[O-])O2)C=C1
- 5-methyldeoxycytidine 5'-phosphate (MNXM2315; chebi:57886), C10H14N3O7P, charge -2, SMILES CC1=CN([C@H]2C[C@H](O)[C@@H](COP(=O)([O-])[O-])O2)C(=O)N=C1N
- 7,8-dihydrofolate (MNXM281; chebi:57451), C19H19N7O6, charge -2, SMILES NC1=NC2=C(N=C(CNC3=CC=C(C(=O)N[C@@H](CCC(=O)[O-])C(=O)[O-])C=C3)CN2)C(=O)N1
EC numbers: 2.1.1.45 (thymidylate synthase); 2.1.1.54 (deoxycytidylate C-methyltransferase)

The same reaction in each source database:
- KEGG R01670 (5,10-methylenetetrahydrofolate:dCMP C-methyltransferase): 5,10-Methylenetetrahydrofolate + dCMP <=> Dihydrofolate + Deoxy-5-methylcytidylate
- Rhea 11568: dCMP + (6R)-5,10-methylene-5,6,7,8-tetrahydrofolate = 5-methyldeoxycytidine 5'-phosphate + 7,8-dihydrofolate
- SABIO-RK 1796: dCMP + 5,10-Methylenetetrahydrofolate = Dihydrofolate + 5-Methyldeoxycytidine 5'-phosphate
- ModelSEED rxn01224 (5,10-Methylenetetrahydrofolate:dCMP C-methyltransferase; 5,10-methylenetetrahydrofolate:dCMP C-methyltransferase; R01670; dCMP methyltransferase; deoxycytidylate C-methyltransferase; deoxycytidylate methyltransferase): 5-10-Methylenetetrahydrofolate + dCMP = Dihydrofolate + Deoxy-5-methylcytidylate
